ramatroban
Rattus norvegicus, Comparative Toxicogenomics Database, MeSH C063119

Interactions in context:
- ramatroban binds to and results in decreased activity of PTGDR2 protein (PMID 15528449)
- ramatroban binds to and results in decreased activity of TBXA2R protein (PMID 16979129)
